# CD97 molecule (gene CD97, UniProt A6QNW8, BMDBP02728)

Organism: Bos taurus
Type: enzyme
General function: Involved in calcium ion binding

## Associated metabolites
Calcium